Measured equilibrium constants and enthalpies of enzyme-catalysed reactions
cholesterol(aq) + O2(aq) = cholest-4-en-3-one(aq) + H2O2(aq)
  McGuinness E.T.; Brown H.D.; Chattopadhyay S.K.; Chen F.; Biochim. Biophys. Acta; 530 247 (1978). Method: calorimetry. Buffer: phosphate (0.067 mol dm-3).
  - ΔH -114 kJ/mol, T 303.15 K, pH 7.0

Thermodynamics of the reactions of cholesterol oxidase (EC 1.1.3.6), NIST TECRDB.